SCGB3A1: pathway-derived functional interactions
Reactome functional interaction network. Organism: Homo sapiens.

SCGB3A1 is acted on by [expression control] ESR1.